Betaine Regulates the Production of Reactive Oxygen Species Through Wnt10b Signaling in the Liver of Zebrafish
Betaine Regulates the Production of Reactive Oxygen Species Through Wnt10b Signaling in the Liver of Zebrafish. Ao Li, et al. Front Physiol. 2022;13:877178. PMC9096094, F5

The mechanism by which betaine regulates the production of ROS through Wnt10b/β-catenin signaling pathway in the zebrafish liver.

Text mining of the figure suggests these Homo sapiens genes: WNT10B, GSK3B, CTNNB1
